MNXR206764: reaction in the MetaNetX namespace

Reaction: (2-trans,6-cis)-dodeca-2,6-dienoyl-CoA (MNXM1104257) + H2O2 (MNXM732620) = cis-6-dodecenoyl-CoA (MNXM1560339) + 4 H(+) (MNXM1) + O2 (MNXM735438)
Mass and charge balanced.
Compounds:
- (2-trans,6-cis)-dodeca-2,6-dienoyl-CoA (MNXM1104257; chebi:28387), C33H54N7O17P3S, charge 0, SMILES CCCCC/C=C\CC/C=C/C(=O)SCCNC(=O)CCNC(=O)[C@H](O)C(C)(C)COP(=O)(O)OP(=O)(O)OC[C@H]1O[C@@H](N2C=NC3=C2N=CN=C3N)[C@H](O)[C@@H]1OP(=O)(O)O
- H2O2 (MNXM732620; chebi:16240), H2O2, charge 0, SMILES [H]OO[H]
- cis-6-dodecenoyl-CoA (MNXM1560339; vmhM:CE4794), C33H52N7O17P3S, charge -4, SMILES CCCCC/C=C/CCCCC(=O)SCCN=C([O-])CCN=C([O-])[C@@H](O)C(C)(C)COP(=O)(O)OP(=O)(O)OC[C@@H]1O[C@H](N2C=NC3=C(N)N=CN=C32)[C@@H](O)[C@H]1OP(=O)([O-])[O-]
- H(+) (MNXM1; mnx:PROTON), H, charge 1, SMILES [H+]
- O2 (MNXM735438; chebi:15379), O2, charge 0, SMILES O=O

The same reaction in each source database:
- VMH RE3624M: O2 + cis-6-dodecenoyl-CoA => Hydrogen peroxide + trans,cis-Lauro-2,6-dienoyl-CoA
- VMH RE3624X: O2 + cis-6-dodecenoyl-CoA => Hydrogen peroxide + trans,cis-Lauro-2,6-dienoyl-CoA
